MNXR205197: reaction in the MetaNetX namespace

Reaction: CMP + GQ1b = CMP-N-acetyl-beta-neuraminate + GT1a
Not balanced or not checked.

The same reaction in each source database:
- VMH HMR_0854: CMP-N-acetyl-beta-neuraminate(2-) + GT1a => h + CMP + GQ1b
